EC 2.7.7.7: DNA-directed DNA polymerase (BRENDA) (part 14 of 26)
Reaction: a 2'-deoxyribonucleoside 5'-triphosphate + DNAn = diphosphate + DNAn+1

Protein in Pyrococcus furiosus: studied in [Biles 2004, Nishida 2006, Goldman 1989, Kennedy 2009, Gill 2007, Forterre 1992, Komori 2000, Nishida 2007, Summit 1998, Mroczkowski 1994]; pol (P61875) [Kim 2008, Lu 1997, Wynne 2013, Burke 2018]; polC (P81409) (DNA polymerase II large subunit) [Imamura 1995]; polB (P81412), polC (P81409) (P81412: DP1, small subunit. P81409: DP2, large subunit) [Uemori 1997]
Natural substrates and products in Pyrococcus furiosus: deoxynucleoside triphosphate + DNAn -> diphosphate + DNAn+1 [Kim 2008, Imamura 1995]; deoxynucleoside triphosphate + DNAn -> diphosphate + DNAn+1 (the enzyme has a template-primer preference which is characteristic of a replicative DNA polymerase) [Uemori 1997]; a 2'-deoxyribonucleoside 5'-triphosphate + DNAn -> diphosphate + DNAn+1 (DNA replication can be accomplished using dNDPs as substrates. In thermophiles, genome replication may be less sensitive to the energy charge of the cell than in mesophiles because thermostable polymerases can accept the diphosphorylated as well as the triphosphorylated substrates. DNA replication is thus less affected by the intracellular ATP/ADP ratio, and the relatively high efficiency with which DNA is synthesized at elevated temperatures suggests that thermophiles may be able to dispense with the triphosphorylated substrates entirely) [Burke 2018]
Substrates and products in Pyrococcus furiosus: deoxynucleoside triphosphate + DNAn -> diphosphate + DNAn+1 (wild-type Pfu-Pol makes about one mistake for every 1000000 bases incorporated, wild-type variant Pfu-Pol(exo-)(D473F)is 60fold less accurate) [Biles 2004]; dATP + DNAn -> diphosphate + DNAn+1 [Kennedy 2009]; deoxynucleoside triphosphate + DNAn -> diphosphate + DNAn+1 (the enzyme utilizes activated DNA as a template-primer, artificial substrate (activated poly(dA-dT)) is preferred by the enzyme. M13 single-stranded DNA primed with 17 base oligonucleotide is not a good substrate. DNA elongation ability of Pol II using a natural DNA template is much lower than that of Pol I from this organism and DNA synthesis of Pol II seems to be non-processive) [Imamura 1995]; deoxynucleoside triphosphate + DNAn -> diphosphate + DNAn+1 (replicative DNA polymerase) [Uemori 1997]; the enzyme has strong 3'->5' exonucleolytic activity and has a template-primer preference which is characteristic of a replicative DNA polymerase [Uemori 1997]; polymerase binds DNA containing uracil 1.54.5-fold more strongly than hypoxanthine [Gill 2007]; deoxynucleoside triphosphate + DNAn -> diphosphate + DNAn+1 (measurement of the incorporation of methyl-TTP into acid insoluble material. The single-stranded DNA substrate is more sensitive than the double stranded substrate. The polymerase and exonuclease domains in the family B DNA polymerases are functionally interdependent) [Komori 2000]; deoxynucleoside triphosphate + DNAn -> diphosphate + DNAn+1 (the DNA polymerase from Pyrococcus furiosus has the lowest error rate of any known polymerase in polymerase chain reaction amplification) [Lu 1997]; a 2'-deoxyribonucleoside 5'-triphosphate + DNAn -> diphosphate + DNAn+1 [Burke 2018]
Metals and ions in Pyrococcus furiosus: KCl (optimum: 25-150 mM) [Imamura 1995]; MgCl2 (optimal concentration: 10 mM) [Imamura 1995]
Inhibitors (-) in Pyrococcus furiosus: ddTTP (0.4 mM, about 80% loss of activity) [Imamura 1995]; no inhibition by aphidicolin (4 mM) [Imamura 1995]; N-ethylmaleimide (1 mM, about 80% loss of activity) [Imamura 1995]; DNA polymerizing activity is not inhibited by aphidicolin at concentrations up to 2 mM that inhibit the activities of Pfu Pol I and other alpha-like DNA polymerases. [Uemori 1997]; hypoxanthine (traces of uracil and hypoxanthine in DNA can lead to inhibition of the polymerase chain reaction by archaeal DNA polymerases) [Gill 2007]; Uracil (traces of uracil and hypoxanthine in DNA can lead to inhibition of the polymerase chain reaction by archaeal DNA polymerases) [Gill 2007]
KM in Pyrococcus furiosus: 0.002 mM for dATP (55°C, pH not specified in the publication, mutant enzyme L409M) [Kennedy 2009]; 0.0025 mM for dATP (55°C, pH not specified in the publication, wild-type enzyme) [Kennedy 2009]; 0.01 mM for dATP (55°C, pH not specified in the publication, mutant enzyme A408S) [Kennedy 2009]; 0.012 mM for dATP (55°C, pH not specified in the publication, mutant enzyme L409V) [Kennedy 2009]; 0.014 mM for dATP (55°C, pH not specified in the publication, mutant enzyme L409I) [Kennedy 2009]; 0.046 mM for dATP (55°C, pH not specified in the publication, mutant enzyme Y410V) [Kennedy 2009]; 0.069 mM for dATP (55°C, pH not specified in the publication, mutant enzyme Y410L) [Kennedy 2009]; 0.13 mM for dATP (55°C, pH not specified in the publication, mutant enzyme Y410I) [Kennedy 2009]
kcat in Pyrococcus furiosus: 0.022 s-1 for dATP (55°C, pH not specified in the publication, mutant enzyme L409I) [Kennedy 2009]; 0.028 s-1 for dATP (55°C, pH not specified in the publication, mutant enzyme L409M) [Kennedy 2009]; 0.029 s-1 for dATP (55°C, pH not specified in the publication, mutant enzyme Y410V) [Kennedy 2009]; 0.034 s-1 for dATP (55°C, pH not specified in the publication, mutant enzyme L409V) [Kennedy 2009]; 0.037 s-1 for dATP (55°C, pH not specified in the publication, mutant enzyme A408S) [Kennedy 2009]; 0.22 s-1 for dATP (55°C, pH not specified in the publication, wild-type enzyme) [Kennedy 2009]; 0.31 s-1 for dATP (55°C, pH not specified in the publication, mutant enzyme Y410L) [Kennedy 2009]; 0.32 s-1 for dATP (55°C, pH not specified in the publication, mutant enzyme Y410I) [Kennedy 2009]
kcat/KM in Pyrococcus furiosus: 1 mM-1 s-1 for dATP (55°C, pH not specified in the publication, mutant enzyme Y410V) [Kennedy 2009]; 2 mM-1 s-1 for dATP (55°C, pH not specified in the publication, mutant enzyme L409I) [Kennedy 2009]; 2 mM-1 s-1 for dATP (55°C, pH not specified in the publication, mutant enzyme Y410I) [Kennedy 2009]; 3 mM-1 s-1 for dATP (55°C, pH not specified in the publication, mutant enzyme L409V) [Kennedy 2009]; 4 mM-1 s-1 for dATP (55°C, pH not specified in the publication, mutant enzyme A408S) [Kennedy 2009]; 4 mM-1 s-1 for dATP (55°C, pH not specified in the publication, mutant enzyme Y410L) [Kennedy 2009]; 9 mM-1 s-1 for dATP (55°C, pH not specified in the publication, wild-type enzyme) [Kennedy 2009]; 14 mM-1 s-1 for dATP (55°C, pH not specified in the publication, mutant enzyme L409M) [Kennedy 2009]
Specific activity in Pyrococcus furiosus: 0.07 µmol/min/mg (75°C, pH not specified in the publication) [Imamura 1995]
Function in Pyrococcus furiosus: physiological function (replicative DNA polymerase) [Uemori 1997]; metabolism (DNA replication can be accomplished using dNDPs as substrates. In thermophiles, genome replication may be less sensitive to the energy charge of the cell than in mesophiles because thermostable polymerases can accept the diphosphorylated as well as the triphosphorylated substrates. DNA replication is thus less affected by the intracellular ATP/ADP ratio, and the relatively high efficiency with which DNA is synthesized at elevated temperatures suggests that thermophiles may be able to dispense with the triphosphorylated substrates entirely) [Burke 2018]
Variants in Pyrococcus furiosus: D473G (wild-type variant Pfu-Pol(exo-) is is 60fold less accurate than Pfu-Pol(exo+)) [Biles 2004]; T471A (less accurate, by factors of 1.6 than the wild-type variant Pfu-Pol(exo-)) [Biles 2004]; T471G (less accurate, by factors of 1.2 than the wild-type variant Pfu-Pol(exo-)) [Biles 2004]; A408S (A408S mutation results in a significant increase in both dNTP binding affinity and fidelity, kcat/Km for dATP is about 45% compared to the wild-type enzyme, D215A mutation results in inactivation of 3'-5'-exonuclease activity) [Kennedy 2009]; D215A (3'-5'-exonuclease inactive mutant enzyme) [Kennedy 2009]; L409I (kcat/Km for dATP is about 20% compared to the wild-type enzyme) [Kennedy 2009]; L409M (L409 mutation results in drastically reduced affinity for the correct dNTP, a much higher efficiency of both misincorporation and mismatch extension, and substantially lower fidelity as demonstrated by a PCR-based forward mutation assay, kcat/Km for dATP is about 155% compared to the wild-type enzyme, D215A mutation results in inactivation of 3'-5'-exonuclease activity) [Kennedy 2009]; L409V (kcat/Km for dATP is about 35% compared to the wild-type enzyme) [Kennedy 2009]; Y410I (kcat/Km for dATP is about 20% compared to the wild-type enzyme) [Kennedy 2009]; Y410L (kcat/Km for dATP is about 45% compared to the wild-type enzyme) [Kennedy 2009]; Y410V (Y410V mutation results in high fidelity in both misincorporation assays and forward mutation assays, but displays a substantially higher Km than wild-type enzyme, kcat/Km for dATP is about 10% compared to the wild-type enzyme, D215A mutation results in inactivation of 3'-5'-exonuclease activity) [Kennedy 2009]; D405A (mutant enzyme loses 99.8% of DNA polymerizing activity and 90% of 3'->5' exonucleolytic activity) [Komori 2000]; D405E (mutant enzyme loses 95.8% of DNA polymerizing activity and 90% of 3'->5' exonucleolytic activity) [Komori 2000]; DELTAH672-S775 (mutant enzyme loses 99% of DNA polymerizing activity and 97% of 3'->5' exonucleolytic activity) [Komori 2000]; DELTAL717-S775 (mutant enzyme loses 97% of DNA polymerizing activity and 97% of 3'->5' exonucleolytic activity) [Komori 2000]; DELTAL746-S775 (mutant protein has DNA polymerizing activity with 2.3fold higher specific activity than that of the wild-type but retains only 10% of the 3'->5' exonucleolytic activity of the wild-type) [Komori 2000]
Subunits in Pyrococcus furiosus: x * 130000, SDS-PAGE [Imamura 1995]; x * 69294 + x + 143161, calculated from sequence [Uemori 1997]
Molecular weight in Pyrococcus furiosus: 130000 Da (gel filtration) [Imamura 1995]; 69294 Da (x * 69294 + x + 143161, calculated from sequence) [Uemori 1997]; 218000 Da (gel filtration) [Uemori 1997]
pH optimum in Pyrococcus furiosus: 8 [Imamura 1995]; 7.5 (assay at) [Mroczkowski 1994]
pH range in Pyrococcus furiosus: 7-8.8 (pH 7.0: about 75% of maximal activity, pH 8.8: about 75% of maximal activity) [Imamura 1995]
Temperature optimum in Pyrococcus furiosus: 75 °C (assay at) [Imamura 1995]; 80 °C (substrate: calf thymus activated DNA) [Imamura 1995]; 72 °C (assay at) [Mroczkowski 1994]
Temperature range in Pyrococcus furiosus: 70-85 °C (70°C: about 55% of maximal activity, 85°C: about 70% of maximal activity) [Imamura 1995]
Thermal stability in Pyrococcus furiosus: 90 °C (60 min, about 50% loss of activity) [Imamura 1995]; 80 °C (more than 80% of the initial activity is retained after incubation for 30 min) [Uemori 1997]; the enzyme is stabilized in vitro by hydrostatic pressure at denaturing temperature of 107.5°C [Summit 1998]; 107.5 °C (half-life at 3 MPa is 6.9 min, half-life at 45 MPa is 36 min, half-life at 89 MPa is 50 min) [Summit 1998]
Stability in Pyrococcus furiosus: the enzyme is stabilized in vitro by hydrostatic pressure at denaturing temperature of 107.5°C [Summit 1998]
Crystal structure in Pyrococcus furiosus: hanging-drop vapour diffusion method. Crystallization of a stable complex of the DNA polymerase with proliferating cell nuclear antigen (PCNA), using a PCNA monomer mutant. The best ordered crystal diffracts to 3.0 A resolution using synchrotron radiation. The crystals belong to space group P2(1)2(1)2, with unit-cell parameters a = 225.3 A, b = 123.3 A, c = 91.3 A [Nishida 2006]; using 0.2 M ammonium sulfate, 0.1 M Na-cacodylate (pH 6.5), 5 mM dithiothreitol, 50 mM MnCl2, and 15% (w/v) PEG 8000 [Kim 2008]; the enzyme is crystallized from 0.08 M ammonium sulfate, 0.05 M Na-cacodylate, pH 6.5, 0.15%(v/v) NP40, 0.05%(v/v) Tween 20 and 4.5%(w/v) polyethylene glycol 6000 by the vapour-diffusion method. The orthorhombic crystals have unit-cell dimensions of a = 92.5, b = 125.4, c = 192.1 A; alpha = beta = gamma = 90 degrees. The crystals diffract beyond 4 A on a 1.08 A synchrotron radiation source [Goldman 1989]; collection of diffraction data to 3.1 A of the selenomethionine-derivatized crystal, the crystal belongs to the space group C2 with unit cell parameters of a = 93.2 A, b = 124.9 A, c = 87.7 A, alpha = 90°, beta = 109.7°, and gamma = 90° [Nishida 2007]; hanging-drop method, structure of the apo form a binary complex of the archael B family DNA polymerase E10 variant with duplex DNA bound in synthesis mode [Wynne 2013]
Cloning in Pyrococcus furiosus: expressed in Escherichia coli BL21(DE3) cells [Kim 2008]; overexpressed in Escherichia coli [Goldman 1989]; overexpression in Escherichia coli from pET28a plasmids [Kennedy 2009]; expression in Escherichia coli [Uemori 1997, Komori 2000, Wynne 2013]; the DNA polymerase from the archaebacterium Pyrococcus furiosus does not testify for a specific relationship between archaebacteria and eukaryotes [Forterre 1992]; expression of Pfu in Escherichia by the expression plasmid pETpfu is toxic or unstable in the expressing strain BL21(DE3), even in the absence of induction. However the plasmid is stable in BL21(DE3) containing the pLysS plasmid, which suppresses expression prior to induction, and a 90000 Da protein is expressed upon addition of isopropyl beta-D-thiogalactopyranoside [Lu 1997]; baculovirus-mediated expression in Spodoptera frugiperda (Sf9) cell, human placental alkaline phosphatase signal sequence (MLGPCMLLLLLLLGLRLQLSLG) proves to be optimal for the secretion [Mroczkowski 1994]
Purification in Pyrococcus furiosus: DEAE Sephacel gel filtration and HiTrap heparin column chromatography [Kim 2008]; partial [Imamura 1995]
Application in Pyrococcus furiosus: biotechnology (DNA polymerase plays prominent roles in numerous biotechnologies. The use of diphosphate substrates has the potential to make practical the incorporation of expensive analogs, such as isotopically labeled or chemically modified nucleotides, eliminating the need for challenging triphosphate syntheses. This feature of DNA polymerases may also provide a method for detecting nucleotides used in high-throughput DNA sequencing) [Burke 2018]
Names used in Pyrococcus furiosus: Pfu-POl [Biles 2004]; replicative DNA polymerase [Nishida 2006]; DNA polymerase [Kim 2008]; Pfu (a family B DNA polymerase) [Kim 2008]; Pfu Pol [Kennedy 2009]; Pol II [Imamura 1995]; DNA polymerase I [Komori 2000]; Pol BI [Komori 2000]

Protein in Thermus aquaticus: Escherichia coli transformed with the pTaq plasmid containing the Taq gene expressed under control of the tac promoter [Pluthero 1993]; studied in [Campos 1992, Ma 2000, Yakimovich 2003, Pungitore 2004, Sasaki 2006, Melissis 2007, Naganuma 2008, Angileri 2008, Nishida 2008a, Takahashi 2008, Kranaster 2010, Vichier-Guerre 2010, Summit 1998]; high-level expression [Lawyer 1993]; polA (P19821) [Villbrandt 1997, Ong 2006, Berdis 2009, Villbrandt 2000, Din 2020, Burke 2018]; dnaE (Q9XDH5) [Bailey 2006]
Reaction and mechanism in Thermus aquaticus: a 2'-deoxyribonucleoside 5'-triphosphate + DNAn = diphosphate + DNAn+1 (binding mechanism) [Ma 2000]
Natural substrates and products in Thermus aquaticus: deoxynucleoside triphosphate + DNAn -> diphosphate + DNAn+1 [Pluthero 1993, Campos 1992, Lawyer 1993, Ma 2000, Villbrandt 1997, Yakimovich 2003, Vichier-Guerre 2010]; a 2'-deoxyribonucleoside 5'-triphosphate + DNAn -> diphosphate + DNAn+1 (DNA replication can be accomplished using dNDPs as substrates. In thermophiles, genome replication may be less sensitive to the energy charge of the cell than in mesophiles because thermostable polymerases can accept the diphosphorylated as well as the triphosphorylated substrates. DNA replication is thus less affected by the intracellular ATP/ADP ratio, and the relatively high efficiency with which DNA is synthesized at elevated temperatures suggests that thermophiles may be able to dispense with the triphosphorylated substrates entirely) [Burke 2018]
Substrates and products in Thermus aquaticus: deoxynucleoside triphosphate + DNAn -> diphosphate + DNAn+1 (wild-type enzyme, but not the truncated form has exonuclease 5'--3' activity) [Lawyer 1993]; deoxynucleoside triphosphate + DNAn -> diphosphate + DNAn+1 [Naganuma 2008, Angileri 2008, Nishida 2008a, Takahashi 2008, Berdis 2009]; dATP + DNAn -> diphosphate + DNAn+1 [Vichier-Guerre 2010]; dCTP + DNAn -> diphosphate + DNAn+1 [Vichier-Guerre 2010]; dTTP + DNAn -> diphosphate + DNAn+1 [Vichier-Guerre 2010]; the mutant enzyme shows single deoxynucleotide additions with dCTP, dATP and dTTP, but not with dGTP as it results in addition of two successive base incorporations on the chosen template 2 hybridised to the DNA primer 1, thereby invalidating the single-turnover kinetic model, Michaelis-Menten mechanism, overview [Vichier-Guerre 2010]; a 2'-deoxyribonucleoside 5'-triphosphate + DNAn -> diphosphate + DNAn+1 (activation energy analysis of the forward (DNA synthesis) and reverse (phosphorolysis of DNA) reactions catalyzed by the Taq DNA polymerase shows that DNA synthesis is strongly favored, allowing robust replication from low-energy substrates) [Burke 2018]; dADP + DNAn -> phosphate + DNAn+1 (activation energy analysis of the forward (DNA synthesis) and reverse (phosphorolysis of DNA) reactions catalyzed by the Taq DNA polymerase shows that DNA synthesis is strongly favored, allowing robust replication from low-energy substrates) [Burke 2018]
Metals and ions in Thermus aquaticus: K+ (stimulates at 10-55 mM KCl) [Lawyer 1993]; Mg2+ (required) [Lawyer 1993, Vichier-Guerre 2010]; Mg2+ (optimal concentration: 2-4 mM) [Lawyer 1993]; Mg2+ (MgCl2 is the preferred cofactor compared to MnCl2, CoCl2 and NiCl2) [Lawyer 1993]; K+ (optimal concentration for wild-type enzyme: 50 mM, optimal concentration for G418/E507Q mutant: 100 mM) [Ma 2000]; Mg2+ (optimal concentration: 8 mM) [Ma 2000]
Activators (+) in Thermus aquaticus: Polyethylene glycol (410% of PEG 4000 or PEG 8000 can enhance the activity) [Sasaki 2006]
Inhibitors (-) in Thermus aquaticus: aptamer (nucleotide ligands of small size and unique three-dimensional structure, TQ21 family, presence of loop is necessary for inhibition) [Yakimovich 2003]; catalpol competitive [Pungitore 2004]; not inhibited by 1-deoxyrubralactone and talaroflavone [Naganuma 2008]; DNA polymerase is not inhibited by diallyl trisulfide, diallyl tetrasulfide, and diallyl pentasulfide [Nishida 2008a]; pyranicin [Takahashi 2008]
IC50 in Thermus aquaticus: 0.2 mM for pyranicin (IC50 above 0.2 mM, DNA polymerase I, in 50 mM Tris-HCl (pH 7.5), 1 mM dithiothreitol, 50% (v/v) glycerol, 0.1 mM EDTA, at 74°C) [Takahashi 2008]
KM in Thermus aquaticus: kinetic constants for DNA-dependent and RNA-dependent DNA polymerization Michaelis-Menten mechanism and kinetic model of the mutant enzyme, overview [Vichier-Guerre 2010]; 0.022 mM for dATP (pH 9.0, 37°C, recombinant mutant enzyme) [Vichier-Guerre 2010]; 0.024 mM for dCTP (pH 9.0, 37°C, recombinant mutant enzyme) [Vichier-Guerre 2010]; 0.14 mM for dTTP (pH 9.0, 37°C, recombinant mutant enzyme) [Vichier-Guerre 2010]
kcat in Thermus aquaticus: 0.0667 s-1 for deoxynucleoside triphosphate (wild-type enzyme, pH 7.5, 60°C) [Ma 2000]; 0.15 s-1 for deoxynucleoside triphosphate (G418K/E507Q mutant, pH 7.5, 60°C) [Ma 2000]; 0.89 s-1 for dCTP (pH 9.0, 37°C, recombinant mutant enzyme) [Vichier-Guerre 2010]; 0.96 s-1 for dATP (pH 9.0, 37°C, recombinant mutant enzyme) [Vichier-Guerre 2010]; 1.4 s-1 for dTTP (pH 9.0, 37°C, recombinant mutant enzyme) [Vichier-Guerre 2010]; the average speed of utilization of dNTPs by the Taq polymerase is kcat: 47/s [Burke 2018]; 6 s-1 for dADP (pH and temperature not specified in the publication) [Burke 2018]
kcat/KM in Thermus aquaticus: 9.9 mM-1 s-1 for dTTP (pH 9.0, 37°C, recombinant mutant enzyme) [Vichier-Guerre 2010]; 37 mM-1 s-1 for dCTP (pH 9.0, 37°C, recombinant mutant enzyme) [Vichier-Guerre 2010]; 44 mM-1 s-1 for dATP (pH 9.0, 37°C, recombinant mutant enzyme) [Vichier-Guerre 2010]; DNA synthesis from dNDPs is a little over an order of magnitude lower than from dNTPs and that Vmax/KM is about 400 times lower for dNDPs than for dNTPs [Burke 2018]
Specific activity in Thermus aquaticus: 0.5 µmol/min/mg (polymerase I) [Campos 1992]; the purified recombinant Taq DNA polymerase shows better performance in comparison to commercially available polymerases [Din 2020]
Function in Thermus aquaticus: metabolism (DNA replication can be accomplished using dNDPs as substrates. In thermophiles, genome replication may be less sensitive to the energy charge of the cell than in mesophiles because thermostable polymerases can accept the diphosphorylated as well as the triphosphorylated substrates. DNA replication is thus less affected by the intracellular ATP/ADP ratio, and the relatively high efficiency with which DNA is synthesized at elevated temperatures suggests that thermophiles may be able to dispense with the triphosphorylated substrates entirely) [Burke 2018]
Variants in Thermus aquaticus: G418K (increased exonuclease activity) [Ma 2000]; Q507E (increased exonuclease activity) [Ma 2000]; L831N/A814R (truncated enzyme delta413-L813N/A814R has reduced temperature stability) [Villbrandt 1997]; E602V/A608V/I614M/E615G (the mutant enzyme is able to incorporate both NTPs and dNTPs with the same catalytic efficiency as the wild-type enzyme incorporates dNTPs. The mutant enzyme allowed the generation of mixed RNADNA amplification products in PCR demonstrating DNA polymerase, RNA polymerase as well as reverse transcriptase activity within the same polypeptide. The mutant displays an expanded substrate spectrum towards other 2'-substituted nucleotides and is able to synthesize nucleic acid polymers in which each base bear a different 2'-substituent) [Ong 2006]; generation of a mutated thermostable DNA polymerase, Taq M1, from Thermus aquaticus that exhibits an increased reverse transcriptase activity. The Taq polymerase mutant Taq M1 has similar PCR sensitivity and nuclease activity as the respective Taq wild-type DNA polymerase, but Taq M1 exhibits a significantly increased reverse transcriptase activity especially at high temperatures compared to the wild-type [Kranaster 2010]; N483Q/S486Q/T539N/Y545Q/D547T/P548Q/A570Q/D578Q/A597T/W604R /S612N/V730L/R736Q/S739N/M747R (selection of a polymerase with 15 mutations, mostly located at the template binding interface, by directed evolution of Thermus aquaticus DNA polymerase I, the mutant enzyme is a single variant of the Stoffel fragment of Taq DNA polymerase I, the enzyme shows broad template specificity and is a thermostable DNA-dependent and RNA-dependent DNA-polymerase, see also EC 2.7.7.49) [Vichier-Guerre 2010]; the intervening domain of the thermostable Thermus aquaticus DNA polymerase (TAQ: polymerase), which has no catalytic activity, is exchanged for the 3'-5' exonuclease domain of the homologous mesophile Escherichia coli DNA polymerase I (Escherichia coli pol I) and the homologous thermostable Thermotoga neapolitana DNA polymerase (TNE: polymerase). Three chimeric DNA polymerases are constructed using the three-dimensional (3D) structure of the Klenow fragment of the Escherichia coli pol I and 3D models of the intervening and polymerase domains of the TAQ: polymerase and the TNE: polymerase: chimera TaqEc1 (exchange of residues 292-423 from TAQ: polymerase for residues 327-519 of Escherichia coli pol I), chimera TaqTne1 (exchange of residues 292-423 of TAQ: polymerase for residues 295-485 of TNE: polymerase) and chimera TaqTne2 (exchange of residues 292-448 of TAQ: polymerase for residues 295-510 of TNE: polymerase). The chimera TaqEc1 shows characteristics from both parental polymerases at an intermediate temperature of 50°C: high polymerase activity, processivity, 3'-5' exonuclease activity and proof-reading function The chimeras TaqTne1 and TaqTne2 show no significant 3'-5' exonuclease activity and no proof-reading function. The chimera TaqTne1 shows an optimum temperature at 60°C, decreased polymerase activity compared with the TAQ: polymerase and reduced processivity. The chimera TaqTne2 shows high polymerase activity at 72°C, processivity and less reduced thermostability compared with the chimera TaqTne1 Thermus aquaticus [Villbrandt 2000]
Subunits in Thermus aquaticus: x * 62879, mutant DNA polymerase I, sequence calculation, x * 62865, mutant DNA polymerase I, mass spectrometry [Vichier-Guerre 2010]
Molecular weight in Thermus aquaticus: 94000 Da (gel filtration) [Lawyer 1993]; 62865 Da (x * 62879, mutant DNA polymerase I, sequence calculation, x * 62865, mutant DNA polymerase I, mass spectrometry) [Vichier-Guerre 2010]; 62879 Da (x * 62879, mutant DNA polymerase I, sequence calculation, x * 62865, mutant DNA polymerase I, mass spectrometry) [Vichier-Guerre 2010]; 94000 Da (SDS-PAGE) [Din 2020]
pH optimum in Thermus aquaticus: 9 (assay at) [Vichier-Guerre 2010]
Temperature optimum in Thermus aquaticus: 70 °C (assay at) [Campos 1992]; 75-80 °C [Lawyer 1993]; 37 °C (assay at) [Vichier-Guerre 2010]
Thermal stability in Thermus aquaticus: 97.5 °C (half-life: 9 min) [Lawyer 1993]; 80 °C (71% wild-type enzyme activity after 5 min, 8% delta413 mutant enzyme activity remains after 5 min, 32% delta422 mutant enzyme activity after 5 min, 50% delta413-L813N/A814R mutant enzyme activity after 5 min) [Villbrandt 1997]; 95 °C (61% wild-type enzyme activity after 5 min, no delta413 mutant enzyme activity remains after 5 min, 11% delta422 mutant enzyme activity after 5 min, 20% delta413-L813N/A814R mutant enzyme activity after 5 min) [Villbrandt 1997]; the enzyme is stabilized in vitro by hydrostatic pressure at denaturing temperature of 100°C [Summit 1998]; 100 °C (half-life at 3 MPa is 5.2 min, half-life at 45 MPa is 13 min, half-life at 89 MPa is 39 min) [Summit 1998]
Stability in Thermus aquaticus: the enzyme is stabilized in vitro by hydrostatic pressure at denaturing temperature of 100°C [Summit 1998]
Storage in Thermus aquaticus: -20°C, stable over 12 months -70°C, stable over 18 months [Pluthero 1993]
Crystal structure in Thermus aquaticus: hanging-drop vapor diffusion method, crystal structure of Thermus aquaticus DNA polymerase III alpha subunit reveals that the structure of the catalytic domain of the eubacterial replicative polymerase is unrelated to that of the eukaryotic replicative polymerase but rather belongs to the Polbeta-like nucleotidyltransferase superfamily [Bailey 2006]
Cloning in Thermus aquaticus: polymerase I gene expressed in Escherichia coli [Campos 1992]; wild-type and truncated form [Lawyer 1993]; wild-type and mutant enzymes [Ma 2000]; truncated versions lacking 288,422 and 413 amino acids at the N-terminus, fusion protein with beta-galactosidase [Villbrandt 1997]; expression of mutant DNA polymerase I in Escherichia coli strain BL21 AI cytoplasm [Vichier-Guerre 2010]; expression of chimeric enzymes in Escherichia coli [Villbrandt 2000]; high-level expression in Escherichia coli BL21. A 2500 base pair Taq DNA polymerase gene is colned into pGEX-4T-1 vector, containing a GSTtag, downstream of tac promoter and overexpressed it using isopropyl ß-d-1-thiogalactopyranoside (IPTG) as an inducer [Din 2020]
Purification in Thermus aquaticus: strain INValphaF' of Escherichia coli transformed with the pTaq plasmid containing the Taq gene expressed under control of the tac promoter [Pluthero 1993]; polymerase I, expressed in Escherichia coli [Campos 1992]; high-level expression [Lawyer 1993]; wild-type and mutant enzymes [Ma 2000]; truncated enzyme [Villbrandt 1997]; recombinant enzyme, one-step purification on mABSGu adsorbent (immobilized ligand of the general formula XTrzY, bearing 9-aminoethylguanine (AEGu) and aniline-2-sulfonic acid (mABS) linked on the triazine scaffold (Trz)) [Melissis 2007]; recombinant mutant DNA polymerase I from Escherichia coli strain BL21 AI cytoplasm by metal ion and heparin affinity chromatography [Vichier-Guerre 2010]; the purified recombinant Taq DNA polymerase shows better performance in comparison to commercially available polymerases [Din 2020]
Application in Thermus aquaticus: biotechnology (thermostable polymerase used in PCR) [Pluthero 1993, Campos 1992, Lawyer 1993, Villbrandt 1997, Yakimovich 2003]; molecular biology (thermostable polymerase used in PCR) [Pluthero 1993, Campos 1992, Lawyer 1993, Villbrandt 1997, Yakimovich 2003]; biotechnology (short-patch compartmentalized self-replication will be a powerful strategy for the generation of polymerases with altered substrate specificity for applications in nano- and biotechnology and in the enzymatic synthesis of antisense and RNAi probes) [Ong 2006]; diagnostics (a mutated thermostable DNA polymerase, Taq M1, from Thermus aquaticus, that exhibits an increased reverse transcriptase activity, is therefore designated for one-step PCR pathogen detection using established real-time detection methods) [Kranaster 2010]; molecular biology (the thermostable properties of the enzyme from Thermus aquaticus have contributed majorly to the specificity, automation, and efficacy of the polymerase chain reaction (PCR)) [Din 2020]; biotechnology (DNA polymerase plays prominent roles in numerous biotechnologies. The use of diphosphate substrates has the potential to make practical the incorporation of expensive analogs, such as isotopically labeled or chemically modified nucleotides, eliminating the need for challenging triphosphate syntheses. This feature of DNA polymerases may also provide a method for detecting nucleotides used in high-throughput DNA sequencing) [Burke 2018]
Names used in Thermus aquaticus: Taq DNA polymerase [Pungitore 2004, Sasaki 2006, Angileri 2008, Din 2020, Burke 2018]; DNA polymerase III [Bailey 2006]; DNA polymerase [Naganuma 2008, Nishida 2008a, Berdis 2009, Kranaster 2010]; Pol [Naganuma 2008, Nishida 2008a, Berdis 2009]; DNA polymerase I [Takahashi 2008, Vichier-Guerre 2010]; Pol I [Takahashi 2008]; reverse transcriptase [Kranaster 2010]; Taq polymerase [Kranaster 2010, Villbrandt 2000]

References:
[Pluthero 1993] Pluthero, F.G. Rapid purification of high-activity Taq DNA polymerase (1993), Nucleic Acids Res., 21, 4850-4851.
[Campos 1992] Campos, L.R.; Suarez, M.; Vazquez, A.; de la Fuente, R.; Herrera, L. Molecular cloning of the gene, expression in E. coli and purification of the Thermus aquaticus DNA polymerase I (1992), Acta Biotechnol., 12, 155-159.
[Lawyer 1993] Lawyer, F.C.; Stoffel, S.; Saiki, R.K.; Chang, S.Y.; Landre, P.A.; Abramson, R.D.; Gelfand, D.H. High-level expression, purification, and enzymatic characterization of full-length Thermus aquaticus DNA polymerase and a truncated form deficient in 5 to 3 exonuclease activity (1993), PCR Methods Appl., 2, 275-287.
[Ma 2000] Ma, W.P.; Kaiser, M.W.; Lyamicheva, N.; Schaefer, J.J.; Allawi, H.T.; Takova, T.; Neri, B.P.; Lyamichev, V.I. RNA template-dependent 5' nuclease activity of Thermus aquaticus and Thermus thermophilus DNA polymerases (2000), J. Biol. Chem., 275, 24693-24700.
[Villbrandt 1997] Villbrandt, B.; Sagner, G.; Schomburg, D. Investigations on the thermostability and function of truncated Thermus aquaticus DNA polymerase fragments (1997), Protein Eng., 10, 1281-1288.
[Yakimovich 2003] Yakimovich, O.Y.; Alekseev, Y.I.; Maksimenko, A.V.; Voronina, O.L.; Lunin, V.G. Influence of DNA aptamer structure on the specificity of binding to Taq DNA polymerase (2003), Biochemistry (Moscow), 68, 228-235.
[Pungitore 2004] Pungitore, C.R.; Juri Ayub, M.; Borkowski, E.J.; Tonn, C.E.; Ciuffo, G.M. Inhibition of Taq DNA polymerase by catalpol (2004), Cell. Mol. Biol., 50, 767-772.
[Biles 2004] Biles, B.D.; Connolly, B.A. Low-fidelity Pyrococcus furiosus DNA polymerase mutants useful in error-prone PCR (2004), Nucleic Acids Res., 32, e176.
[Nishida 2006] Nishida, H.; Matsumiya, S.; Tsuchiya, D.; Ishino, Y.; Morikawa, K. Stoichiometric complex formation by proliferating cell nuclear antigen (PCNA) and its interacting protein: purification and crystallization of the DNA polymerase and PCNA monomer mutant complex from Pyrococcus furiosus (2006), Acta Crystallogr. Sect. F, 62, 253-256.
[Sasaki 2006] Sasaki, Y.; Miyoshi, D.; Sugimoto, N. Effect of molecular crowding on DNA polymerase activity (2006), Biotechnol. J., 1, 440-446.
[Melissis 2007] Melissis, S.; Labrou, N.E.; Clonis, Y.D. One-step purification of Taq DNA polymerase using nucleotide-mimetic affinity chromatography (2007), Biotechnol. J., 2, 121-132.
[Bailey 2006] Bailey, S.; Wing, R.A.; Steitz, T.A. The structure of T. aquaticus DNA polymerase III is distinct from eukaryotic replicative DNA polymerases (2006), Cell, 126, 893-904.
[Ong 2006] Ong, J.L.; Loakes, D.; Jaroslawski, S.; Too, K.; Holliger, P. Directed evolution of DNA polymerase, RNA polymerase and reverse transcriptase activity in a single polypeptide (2006), J. Mol. Biol., 361, 537-550.
[Naganuma 2008] Naganuma, M.; Nishida, M.; Kuramochi, K.; Sugawara, F.; Yoshida, H.; Mizushina, Y. 1-deoxyrubralactone, a novel specific inhibitor of families X and Y of eukaryotic DNA polymerases from a fungal strain derived from sea algae (2008), Bioorg. Med. Chem., 16, 2939-2944.
[Angileri 2008] Angileri, F.F.; Aguennouz, M.; Conti, A.; La Torre, D.; Cardali, S.; Crupi, R.; Tomasello, C.; Germano, A.; Vita, G.; Tomasello, F. Nuclear factor-kappaB activation and differential expression of survivin and Bcl-2 in human grade 2-4 astrocytomas (2008), Cancer, 112, 2258-2266.
[Nishida 2008a] Nishida, M.; Hada, T.; Kuramochi, K.; Yoshida, H.; Yonezawa, Y.; Kuriyama, I.; Sugawara, F.; Yoshida, H.; Mizushina, Y. Diallyl sulfides: Selective inhibitors of family X DNA polymerases from garlic (Allium sativum L.) (2008), Food Chem., 108, 551-560.
[Takahashi 2008] Takahashi, S.; Yonezawa, Y.; Kubota, A.; Ogawa, N.; Maeda, K.; Koshino, H.; Nakata, T.; Yoshida, H.; Mizushina, Y. Pyranicin, a non-classical annonaceous acetogenin, is a potent inhibitor of DNA polymerase, topoisomerase and human cancer cell growth (2008), Int. J. Oncol., 32, 451-458.
[Berdis 2009] Berdis, A. Mechanisms of DNA polymerases (2009), Chem. Rev., 109, 2862-2879.
[Kim 2008] Kim, S.W.; Kim, D.U.; Kim, J.K.; Kang, L.W.; Cho, H.S. Crystal structure of Pfu, the high fidelity DNA polymerase from Pyrococcus furiosus (2008), Int. J. Biol. Macromol., 42, 356-361.
[Goldman 1989] Goldman, S.; Kim, R.; Hung, L.W.; Jancarik, J.; Kim, S.H. Purification, crystallization and preliminary X-ray crystallographic analysis of Pyrococcus furiosus DNA polymerase (1989), Acta Crystallogr. Sect. D, 54, 986-988.
[Kennedy 2009] Kennedy, E.M.; Hergott, C.; Dewhurst, S.; Kim, B. The mechanistic architecture of thermostable Pyrococcus furiosus family B DNA polymerase motif A and its interaction with the dNTP substrate (2009), Biochemistry, 48, 11161-11168.
[Imamura 1995] Imamura, M.; Uemori, T.; Kato, I.; Ishino, Y. A non-alpha-like DNA polymerase from the hyperthermophilic archaeon Pyrococcus furiosus (1995), Biol. Pharm. Bull., 18, 1647-1652.
[Kranaster 2010] Kranaster, R.; Drum, M.; Engel, N.; Weidmann, M.; Hufert, F.T.; Marx, A. One-step RNA pathogen detection with reverse transcriptase activity of a mutated thermostable Thermus aquaticus DNA polymerase (2010), Biotechnol. J., 5, 224-231.
[Uemori 1997] Uemori, T.; Sato, Y.; Kato, I.; Doi, H.; Ishino, Y. A novel DNA polymerase in the hyperthermophilic archaeon, Pyrococcus furiosus: gene cloning, expression, and characterization (1997), Genes Cells, 2, 499-512.
[Gill 2007] Gill, S.; ONeill, R.; Lewis, R.J.; Connolly, B.A. Interaction of the family-B DNA polymerase from the archaeon Pyrococcus furiosus with deaminated bases (2007), J. Mol. Biol., 372, 855-863.
[Vichier-Guerre 2010] Vichier-Guerre, S.; Jestin, J.L. Characterisation of a DNA polymerase highly mutated along the template binding interface (2010), Mol. Biotechnol., 46, 58-62.
[Forterre 1992] Forterre, P. The DNA polymerase from the archaebacterium Pyrococcus furiosus does not testify for a specific relationship between archaebacteria and eukaryotes (1992), Nucleic Acids Res., 20, 1811.
[Komori 2000] Komori, K.; Ishino, Y. Functional interdependence of DNA polymerizing and 3-->5 exonucleolytic activities in Pyrococcus furiosus DNA polymerase I (2000), Protein Eng., 13, 41-47.
[Lu 1997] Lu, C.; Erickson, H.P. Expression in Escherichia coli of the thermostable DNA polymerase from Pyrococcus furiosus (1997), Protein Expr. Purif., 11, 179-184.
[Nishida 2007] Nishida, H.; Tanabe, M.; Ishino, Y.; Oyama, T.; Morikawa, K. Crystallization and preliminary crystallographic study of DNA polymerase from Pyrococcus furiosus (2007), Protein Pept. Lett., 14, 403-405.
[Summit 1998] Summit, M.; Scott, B.; Nielson, K.; Mathur, E.; Baross, J. Pressure enhances thermal stability of DNA polymerase from three thermophilic organisms (1998), Extremophiles, 2, 339-345.
[Mroczkowski 1994] Mroczkowski, B.S.; Huvar, A.; Lernhardt, W.; Misono, K.; Nielson, K.; Scott, B. Secretion of thermostable DNA polymerase using a novel baculovirus vector (1994), J. Biol. Chem., 269, 13522-13528.
[Wynne 2013] Wynne, S.A.; Pinheiro, V.B.; Holliger, P.; Leslie, A.G. Structures of an apo and a binary complex of an evolved archeal B family DNA polymerase capable of synthesising highly cy-dye labelled DNA (2013), PLoS One, 8, e70892.
[Villbrandt 2000] Villbrandt, B.; Sobek, H.; Frey, B.; Schomburg, D. Domain exchange: chimeras of Thermus aquaticus DNA polymerase, Escherichia coli DNA polymerase I and Thermotoga neapolitana DNA polymerase (2000), Protein Eng., 13, 645-654.
[Din 2020] Din, R.U.; Khan, M.I.; Jan, A.; Khan, S.A.; Ali, I. A novel approach for high-level expression and purification of GST-fused highly thermostable Taq DNA polymerase in Escherichia coli (2020), Arch. Microbiol., 202, 1449-1458 .
[Burke 2018] Burke, C.R.; Luptak, A. DNA synthesis from diphosphate substrates by DNA polymerases (2018), Proc. Natl. Acad. Sci. USA, 115, 980-985 .